Pathway figure: Simplified route of brassinosteroid biosynthesis and metabolismLocation of CYPs on BR synthesis and metabolism pathway, major intermediates are shown
Paper: Cytochromes P450. Søren Bak, et al. Arabidopsis Book. 2011;9:e0144. PMC3268508, F33

Caption: Simplified route of brassinosteroid biosynthesis and metabolismLocation of CYPs on BR synthesis and metabolism pathway, major intermediates are shown. Location of CYP90A1, CYP724A1 and CYP72C1 need to be clarified.
